RSKR
Organism: Homo sapiens
Modification: phosphorylation
Protein name: Ribosomal protein S6 kinase-related protein

Substrates and sites (the sources may list a subunit or partner of the modifying enzyme):
BAD: Ser75 [HPRD, PhosphoSite, phosphoELM]; Ser99 [HPRD, PhosphoSite, phosphoELM]
CDKN1B: Thr198 [HPRD, PhosphoSite, phosphoELM]
CREB1: Ser133 [HPRD, PhosphoSite, phosphoELM]
DAPK1: Ser289 [PhosphoSite, phosphoELM]
ESR1: Ser118 [HPRD, PhosphoSite, phosphoELM]; Ser167 [HPRD, PhosphoSite, phosphoELM]
FLNA: Ser2152 [HPRD, PhosphoSite, phosphoELM]
FOS: Ser362 [HPRD, PhosphoSite, phosphoELM]
GMFB: Thr27 [HPRD, PhosphoSite, phosphoELM]
GSK3B: Ser9 [HPRD, PhosphoSite, phosphoELM]
NFATC4: Ser739 [PhosphoSite, phosphoELM]
RPS6: Ser235 [HPRD, PhosphoSite, phosphoELM]; Ser236 [HPRD, PhosphoSite, phosphoELM]
RPS6KA1: Ser230 [HPRD, PhosphoSite, phosphoELM]
RPTOR: Ser719 [HPRD, PhosphoSite, phosphoELM]; Ser722 [HPRD, PhosphoSite, phosphoELM]
SLC9A1: Ser703 [HPRD, PhosphoSite, phosphoELM]
SRF: Ser103 [HPRD, PhosphoSite, phosphoELM]
STK11: Ser428 [HPRD, PhosphoSite, phosphoELM]
TSC2: Ser1798 [HPRD, PhosphoSite, phosphoELM]